A mathematical model (Strongylocentrotus purpuratus)

542. mRNA_M_Apobec_translation: none [Compartment.outside] => PROTEIN_M_Apobec [cell]
   modifier: mRNA_M_Apobec [cell] (raises the rate)
   rate = P_k_translation * mRNA_M_Apobec
   with P_k_translation = 2
543. mRNA_M_Blimp1_degradation: mRNA_M_Blimp1 [cell] => none [Compartment.outside]
   modifier: none [Compartment.outside]
   rate = P_mRNA_deg * mRNA_M_Blimp1
   with P_mRNA_deg = 0.119
544. mRNA_M_Blimp1_translation: none [Compartment.outside] => PROTEIN_M_Blimp1 [cell]
   modifier: mRNA_M_Blimp1 [cell] (raises the rate)
   rate = P_k_translation * mRNA_M_Blimp1
   with P_k_translation = 2
545. mRNA_M_Bra_degradation: mRNA_M_Bra [cell] => none [Compartment.outside]
   modifier: none [Compartment.outside]
   rate = P_mRNA_deg * mRNA_M_Bra
   with P_mRNA_deg = 0.119
546. mRNA_M_Bra_translation: none [Compartment.outside] => PROTEIN_M_Bra [cell]
   modifier: mRNA_M_Bra [cell] (raises the rate)
   rate = P_k_translation * mRNA_M_Bra
   with P_k_translation = 2
547. mRNA_M_Brn_degradation: mRNA_M_Brn [cell] => none [Compartment.outside]
   modifier: none [Compartment.outside]
   rate = P_mRNA_deg * mRNA_M_Brn
   with P_mRNA_deg = 0.119
548. mRNA_M_Brn_translation: none [Compartment.outside] => PROTEIN_M_Brn [cell]
   modifier: mRNA_M_Brn [cell] (raises the rate)
   rate = P_k_translation * mRNA_M_Brn
   with P_k_translation = 2
549. mRNA_M_CAPK_degradation: mRNA_M_CAPK [cell] => none [Compartment.outside]
   modifier: none [Compartment.outside]
   rate = P_mRNA_deg * mRNA_M_CAPK
   with P_mRNA_deg = 0.119
550. mRNA_M_CAPK_translation: none [Compartment.outside] => PROTEIN_M_CAPK [cell]
   modifier: mRNA_M_CAPK [cell] (raises the rate)
   rate = P_k_translation * mRNA_M_CAPK
   with P_k_translation = 2
551. mRNA_M_CyP_degradation: mRNA_M_CyP [cell] => none [Compartment.outside]
   modifier: none [Compartment.outside]
   rate = P_mRNA_deg * mRNA_M_CyP
   with P_mRNA_deg = 0.119
552. mRNA_M_CyP_translation: none [Compartment.outside] => PROTEIN_M_CyP [cell]
   modifier: mRNA_M_CyP [cell] (raises the rate)
   rate = P_k_translation * mRNA_M_CyP
   with P_k_translation = 2
553. mRNA_M_Delta_degradation: mRNA_M_Delta [cell] => none [Compartment.outside]
   modifier: none [Compartment.outside]
   rate = P_mRNA_deg * mRNA_M_Delta
   with P_mRNA_deg = 0.119
554. mRNA_M_Delta_translation: none [Compartment.outside] => PROTEIN_M_Delta [cell]
   modifier: mRNA_M_Delta [cell] (raises the rate)
   rate = P_k_translation * mRNA_M_Delta
   with P_k_translation = 2
555. mRNA_M_Dpt_degradation: mRNA_M_Dpt [cell] => none [Compartment.outside]
   modifier: none [Compartment.outside]
   rate = P_mRNA_deg * mRNA_M_Dpt
   with P_mRNA_deg = 0.119
556. mRNA_M_Dpt_translation: none [Compartment.outside] => PROTEIN_M_Dpt [cell]
   modifier: mRNA_M_Dpt [cell] (raises the rate)
   rate = P_k_translation * mRNA_M_Dpt
   with P_k_translation = 2
557. mRNA_M_Dri_degradation: mRNA_M_Dri [cell] => none [Compartment.outside]
   modifier: none [Compartment.outside]
   rate = P_mRNA_deg * mRNA_M_Dri
   with P_mRNA_deg = 0.119
558. mRNA_M_Dri_translation: none [Compartment.outside] => PROTEIN_M_Dri [cell]
   modifier: mRNA_M_Dri [cell] (raises the rate)
   rate = P_k_translation * mRNA_M_Dri
   with P_k_translation = 2
559. mRNA_M_Endo16_degradation: mRNA_M_Endo16 [cell] => none [Compartment.outside]
   modifier: none [Compartment.outside]
   rate = P_mRNA_deg * mRNA_M_Endo16
   with P_mRNA_deg = 0.119
560. mRNA_M_Endo16_translation: none [Compartment.outside] => PROTEIN_M_Endo16 [cell]
   modifier: mRNA_M_Endo16 [cell] (raises the rate)
   rate = P_k_translation * mRNA_M_Endo16
   with P_k_translation = 2
561. mRNA_M_Erg_degradation: mRNA_M_Erg [cell] => none [Compartment.outside]
   modifier: none [Compartment.outside]
   rate = P_mRNA_deg * mRNA_M_Erg
   with P_mRNA_deg = 0.119
562. mRNA_M_Erg_translation: none [Compartment.outside] => PROTEIN_M_Erg [cell]
   modifier: mRNA_M_Erg [cell] (raises the rate)
   rate = P_k_translation * mRNA_M_Erg
   with P_k_translation = 2
563. mRNA_M_Ets1_degradation: mRNA_M_Ets1 [cell] => none [Compartment.outside]
   modifier: none [Compartment.outside]
   rate = P_mRNA_deg * mRNA_M_Ets1
   with P_mRNA_deg = 0.119
564. mRNA_M_Ets1_translation: none [Compartment.outside] => PROTEIN_M_Ets1 [cell]
   modifier: mRNA_M_Ets1 [cell] (raises the rate)
   rate = P_k_translation * mRNA_M_Ets1
   with P_k_translation = 2
565. mRNA_M_Eve_degradation: mRNA_M_Eve [cell] => none [Compartment.outside]
   modifier: none [Compartment.outside]
   rate = P_mRNA_deg * mRNA_M_Eve
   with P_mRNA_deg = 0.119
566. mRNA_M_Eve_translation: none [Compartment.outside] => PROTEIN_M_Eve [cell]
   modifier: mRNA_M_Eve [cell] (raises the rate)
   rate = P_k_translation * mRNA_M_Eve
   with P_k_translation = 2
567. mRNA_M_Ficolin_degradation: mRNA_M_Ficolin [cell] => none [Compartment.outside]
   modifier: none [Compartment.outside]
   rate = P_mRNA_deg * mRNA_M_Ficolin
   with P_mRNA_deg = 0.119
568. mRNA_M_Ficolin_translation: none [Compartment.outside] => PROTEIN_M_Ficolin [cell]
   modifier: mRNA_M_Ficolin [cell] (raises the rate)
   rate = P_k_translation * mRNA_M_Ficolin
   with P_k_translation = 2
569. mRNA_M_FoxA_degradation: mRNA_M_FoxA [cell] => none [Compartment.outside]
   modifier: none [Compartment.outside]
   rate = P_mRNA_deg * mRNA_M_FoxA
   with P_mRNA_deg = 0.119
570. mRNA_M_FoxA_translation: none [Compartment.outside] => PROTEIN_M_FoxA [cell]
   modifier: mRNA_M_FoxA [cell] (raises the rate)
   rate = P_k_translation * mRNA_M_FoxA
   with P_k_translation = 2
571. mRNA_M_FoxB_degradation: mRNA_M_FoxB [cell] => none [Compartment.outside]
   modifier: none [Compartment.outside]
   rate = P_mRNA_deg * mRNA_M_FoxB
   with P_mRNA_deg = 0.119
572. mRNA_M_FoxB_translation: none [Compartment.outside] => PROTEIN_M_FoxB [cell]
   modifier: mRNA_M_FoxB [cell] (raises the rate)
   rate = P_k_translation * mRNA_M_FoxB
   with P_k_translation = 2
573. mRNA_M_FoxN23_degradation: mRNA_M_FoxN23 [cell] => none [Compartment.outside]
   modifier: none [Compartment.outside]
   rate = P_mRNA_deg * mRNA_M_FoxN23
   with P_mRNA_deg = 0.119
574. mRNA_M_FoxN23_translation: none [Compartment.outside] => PROTEIN_M_FoxN23 [cell]
   modifier: mRNA_M_FoxN23 [cell] (raises the rate)
   rate = P_k_translation * mRNA_M_FoxN23
   with P_k_translation = 2
575. mRNA_M_FoxO_degradation: mRNA_M_FoxO [cell] => none [Compartment.outside]
   modifier: none [Compartment.outside]
   rate = P_mRNA_deg * mRNA_M_FoxO
   with P_mRNA_deg = 0.119
576. mRNA_M_FoxO_translation: none [Compartment.outside] => PROTEIN_M_FoxO [cell]
   modifier: mRNA_M_FoxO [cell] (raises the rate)
   rate = P_k_translation * mRNA_M_FoxO
   with P_k_translation = 2
577. mRNA_M_FvMo_degradation: mRNA_M_FvMo [cell] => none [Compartment.outside]
   modifier: none [Compartment.outside]
   rate = P_mRNA_deg * mRNA_M_FvMo
   with P_mRNA_deg = 0.119
578. mRNA_M_FvMo_translation: none [Compartment.outside] => PROTEIN_M_FvMo [cell]
   modifier: mRNA_M_FvMo [cell] (raises the rate)
   rate = P_k_translation * mRNA_M_FvMo
   with P_k_translation = 2
579. mRNA_M_GataC_degradation: mRNA_M_GataC [cell] => none [Compartment.outside]
   modifier: none [Compartment.outside]
   rate = P_mRNA_deg * mRNA_M_GataC
   with P_mRNA_deg = 0.119
580. mRNA_M_GataC_translation: none [Compartment.outside] => PROTEIN_M_GataC [cell]
   modifier: mRNA_M_GataC [cell] (raises the rate)
   rate = P_k_translation * mRNA_M_GataC
   with P_k_translation = 2
581. mRNA_M_GataE_degradation: mRNA_M_GataE [cell] => none [Compartment.outside]
   modifier: none [Compartment.outside]
   rate = P_mRNA_deg * mRNA_M_GataE
   with P_mRNA_deg = 0.119
582. mRNA_M_GataE_translation: none [Compartment.outside] => PROTEIN_M_GataE [cell]
   modifier: mRNA_M_GataE [cell] (raises the rate)
   rate = P_k_translation * mRNA_M_GataE
   with P_k_translation = 2
583. mRNA_M_Gcad_degradation: mRNA_M_Gcad [cell] => none [Compartment.outside]
   modifier: none [Compartment.outside]
   rate = P_mRNA_deg * mRNA_M_Gcad
   with P_mRNA_deg = 0.119
584. mRNA_M_Gcad_translation: none [Compartment.outside] => PROTEIN_M_Gcad [cell]
   modifier: mRNA_M_Gcad [cell] (raises the rate)
   rate = P_k_translation * mRNA_M_Gcad
   with P_k_translation = 2
585. mRNA_M_Gcm_degradation: mRNA_M_Gcm [cell] => none [Compartment.outside]
   modifier: none [Compartment.outside]
   rate = P_mRNA_deg * mRNA_M_Gcm
   with P_mRNA_deg = 0.119
586. mRNA_M_Gcm_translation: none [Compartment.outside] => PROTEIN_M_Gcm [cell]
   modifier: mRNA_M_Gcm [cell] (raises the rate)
   rate = P_k_translation * mRNA_M_Gcm
   with P_k_translation = 2
587. mRNA_M_Gelsolin_degradation: mRNA_M_Gelsolin [cell] => none [Compartment.outside]
   modifier: none [Compartment.outside]
   rate = P_mRNA_deg * mRNA_M_Gelsolin
   with P_mRNA_deg = 0.119
588. mRNA_M_Gelsolin_translation: none [Compartment.outside] => PROTEIN_M_Gelsolin [cell]
   modifier: mRNA_M_Gelsolin [cell] (raises the rate)
   rate = P_k_translation * mRNA_M_Gelsolin
   with P_k_translation = 2
589. mRNA_M_HesC_degradation: mRNA_M_HesC [cell] => none [Compartment.outside]
   modifier: none [Compartment.outside]
   rate = P_mRNA_deg * mRNA_M_HesC
   with P_mRNA_deg = 0.119
590. mRNA_M_HesC_translation: none [Compartment.outside] => PROTEIN_M_HesC [cell]
   modifier: mRNA_M_HesC [cell] (raises the rate)
   rate = P_k_translation * mRNA_M_HesC
   with P_k_translation = 2
591. mRNA_M_Hex_degradation: mRNA_M_Hex [cell] => none [Compartment.outside]
   modifier: none [Compartment.outside]
   rate = P_mRNA_deg * mRNA_M_Hex
   with P_mRNA_deg = 0.119
592. mRNA_M_Hex_translation: none [Compartment.outside] => PROTEIN_M_Hex [cell]
   modifier: mRNA_M_Hex [cell] (raises the rate)
   rate = P_k_translation * mRNA_M_Hex
   with P_k_translation = 2
593. mRNA_M_Hnf6_degradation: mRNA_M_Hnf6 [cell] => none [Compartment.outside]
   modifier: none [Compartment.outside]
   rate = P_mRNA_deg * mRNA_M_Hnf6
   with P_mRNA_deg = 0.119
594. mRNA_M_Hnf6_translation: none [Compartment.outside] => PROTEIN_M_Hnf6 [cell]
   modifier: mRNA_M_Hnf6 [cell] (raises the rate)
   rate = P_k_translation * mRNA_M_Hnf6
   with P_k_translation = 2
595. mRNA_M_Hox_degradation: mRNA_M_Hox [cell] => none [Compartment.outside]
   modifier: none [Compartment.outside]
   rate = P_mRNA_deg * mRNA_M_Hox
   with P_mRNA_deg = 0.119
596. mRNA_M_Hox_translation: none [Compartment.outside] => PROTEIN_M_Hox [cell]
   modifier: mRNA_M_Hox [cell] (raises the rate)
   rate = P_k_translation * mRNA_M_Hox
   with P_k_translation = 2
597. mRNA_M_Kakapo_degradation: mRNA_M_Kakapo [cell] => none [Compartment.outside]
   modifier: none [Compartment.outside]
   rate = P_mRNA_deg * mRNA_M_Kakapo
   with P_mRNA_deg = 0.119
598. mRNA_M_Kakapo_translation: none [Compartment.outside] => PROTEIN_M_Kakapo [cell]
   modifier: mRNA_M_Kakapo [cell] (raises the rate)
   rate = P_k_translation * mRNA_M_Kakapo
   with P_k_translation = 2
599. mRNA_M_Lim_degradation: mRNA_M_Lim [cell] => none [Compartment.outside]
   modifier: none [Compartment.outside]
   rate = P_mRNA_deg * mRNA_M_Lim
   with P_mRNA_deg = 0.119
600. mRNA_M_Lim_translation: none [Compartment.outside] => PROTEIN_M_Lim [cell]
   modifier: mRNA_M_Lim [cell] (raises the rate)
   rate = P_k_translation * mRNA_M_Lim
   with P_k_translation = 2
601. mRNA_M_Msp130_degradation: mRNA_M_Msp130 [cell] => none [Compartment.outside]
   modifier: none [Compartment.outside]
   rate = P_mRNA_deg * mRNA_M_Msp130
   with P_mRNA_deg = 0.119
602. mRNA_M_Msp130_translation: none [Compartment.outside] => PROTEIN_M_Msp130 [cell]
   modifier: mRNA_M_Msp130 [cell] (raises the rate)
   rate = P_k_translation * mRNA_M_Msp130
   with P_k_translation = 2
603. mRNA_M_MspL_degradation: mRNA_M_MspL [cell] => none [Compartment.outside]
   modifier: none [Compartment.outside]
   rate = P_mRNA_deg * mRNA_M_MspL
   with P_mRNA_deg = 0.119
604. mRNA_M_MspL_translation: none [Compartment.outside] => PROTEIN_M_MspL [cell]
   modifier: mRNA_M_MspL [cell] (raises the rate)
   rate = P_k_translation * mRNA_M_MspL
   with P_k_translation = 2
605. mRNA_M_Not_degradation: mRNA_M_Not [cell] => none [Compartment.outside]
   modifier: none [Compartment.outside]
   rate = P_mRNA_deg * mRNA_M_Not
   with P_mRNA_deg = 0.119
606. mRNA_M_Not_translation: none [Compartment.outside] => PROTEIN_M_Not [cell]
   modifier: mRNA_M_Not [cell] (raises the rate)
   rate = P_k_translation * mRNA_M_Not
   with P_k_translation = 2
607. mRNA_M_Notch_degradation: mRNA_M_Notch [cell] => none [Compartment.outside]
   modifier: none [Compartment.outside]
   rate = P_mRNA_deg * mRNA_M_Notch
   with P_mRNA_deg = 0.119
608. mRNA_M_Notch_translation: none [Compartment.outside] => PROTEIN_M_Notch [cell]
   modifier: mRNA_M_Notch [cell] (raises the rate)
   rate = P_k_translation * mRNA_M_Notch
   with P_k_translation = 2
609. mRNA_M_Nrl_degradation: mRNA_M_Nrl [cell] => none [Compartment.outside]
   modifier: none [Compartment.outside]
   rate = P_mRNA_deg * mRNA_M_Nrl
   with P_mRNA_deg = 0.119
610. mRNA_M_Nrl_translation: none [Compartment.outside] => PROTEIN_M_Nrl [cell]
   modifier: mRNA_M_Nrl [cell] (raises the rate)
   rate = P_k_translation * mRNA_M_Nrl
   with P_k_translation = 2
611. mRNA_M_OrCt_degradation: mRNA_M_OrCt [cell] => none [Compartment.outside]
   modifier: none [Compartment.outside]
   rate = P_mRNA_deg * mRNA_M_OrCt
   with P_mRNA_deg = 0.119
612. mRNA_M_OrCt_translation: none [Compartment.outside] => PROTEIN_M_OrCt [cell]
   modifier: mRNA_M_OrCt [cell] (raises the rate)
   rate = P_k_translation * mRNA_M_OrCt
   with P_k_translation = 2
613. mRNA_M_Otx_degradation: mRNA_M_Otx [cell] => none [Compartment.outside]
   modifier: none [Compartment.outside]
   rate = P_mRNA_deg * mRNA_M_Otx
   with P_mRNA_deg = 0.119
614. mRNA_M_Otx_translation: none [Compartment.outside] => PROTEIN_M_Otx [cell]
   modifier: mRNA_M_Otx [cell] (raises the rate)
   rate = P_k_translation * mRNA_M_Otx
   with P_k_translation = 2
615. mRNA_M_Pks_degradation: mRNA_M_Pks [cell] => none [Compartment.outside]
   modifier: none [Compartment.outside]
   rate = P_mRNA_deg * mRNA_M_Pks
   with P_mRNA_deg = 0.119
616. mRNA_M_Pks_translation: none [Compartment.outside] => PROTEIN_M_Pks [cell]
   modifier: mRNA_M_Pks [cell] (raises the rate)
   rate = P_k_translation * mRNA_M_Pks
   with P_k_translation = 2
617. mRNA_M_Pmar1_degradation: mRNA_M_Pmar1 [cell] => none [Compartment.outside]
   modifier: none [Compartment.outside]
   rate = P_mRNA_deg * mRNA_M_Pmar1
   with P_mRNA_deg = 0.119
618. mRNA_M_Pmar1_translation: none [Compartment.outside] => PROTEIN_M_Pmar1 [cell]
   modifier: mRNA_M_Pmar1 [cell] (raises the rate)
   rate = P_k_translation * mRNA_M_Pmar1
   with P_k_translation = 2
619. mRNA_M_Sm27_degradation: mRNA_M_Sm27 [cell] => none [Compartment.outside]
   modifier: none [Compartment.outside]
   rate = P_mRNA_deg * mRNA_M_Sm27
   with P_mRNA_deg = 0.119
620. mRNA_M_Sm27_translation: none [Compartment.outside] => PROTEIN_M_Sm27 [cell]
   modifier: mRNA_M_Sm27 [cell] (raises the rate)
   rate = P_k_translation * mRNA_M_Sm27
   with P_k_translation = 2
621. mRNA_M_Sm30_degradation: mRNA_M_Sm30 [cell] => none [Compartment.outside]
   modifier: none [Compartment.outside]
   rate = P_mRNA_deg * mRNA_M_Sm30
   with P_mRNA_deg = 0.119
622. mRNA_M_Sm30_translation: none [Compartment.outside] => PROTEIN_M_Sm30 [cell]
   modifier: mRNA_M_Sm30 [cell] (raises the rate)
   rate = P_k_translation * mRNA_M_Sm30
   with P_k_translation = 2
623. mRNA_M_Sm50_degradation: mRNA_M_Sm50 [cell] => none [Compartment.outside]
   modifier: none [Compartment.outside]
   rate = P_mRNA_deg * mRNA_M_Sm50
   with P_mRNA_deg = 0.119
624. mRNA_M_Sm50_translation: none [Compartment.outside] => PROTEIN_M_Sm50 [cell]
   modifier: mRNA_M_Sm50 [cell] (raises the rate)
   rate = P_k_translation * mRNA_M_Sm50
   with P_k_translation = 2
625. mRNA_M_Snail_degradation: mRNA_M_Snail [cell] => none [Compartment.outside]
   modifier: none [Compartment.outside]
   rate = P_mRNA_deg * mRNA_M_Snail
   with P_mRNA_deg = 0.119
626. mRNA_M_Snail_translation: none [Compartment.outside] => PROTEIN_M_Snail [cell]
   modifier: mRNA_M_Snail [cell] (raises the rate)
   rate = P_k_translation * mRNA_M_Snail
   with P_k_translation = 2
627. mRNA_M_SoxB1_degradation: mRNA_M_SoxB1 [cell] => none [Compartment.outside]
   modifier: none [Compartment.outside]
   rate = P_mRNA_deg * mRNA_M_SoxB1
   with P_mRNA_deg = 0.119
628. mRNA_M_SoxB1_translation: none [Compartment.outside] => PROTEIN_M_SoxB1 [cell]
   modifier: mRNA_M_SoxB1 [cell] (raises the rate)
   rate = P_k_translation * mRNA_M_SoxB1
   with P_k_translation = 2
629. mRNA_M_SoxC_degradation: mRNA_M_SoxC [cell] => none [Compartment.outside]
   modifier: none [Compartment.outside]
   rate = P_mRNA_deg * mRNA_M_SoxC
   with P_mRNA_deg = 0.119
630. mRNA_M_SoxC_translation: none [Compartment.outside] => PROTEIN_M_SoxC [cell]
   modifier: mRNA_M_SoxC [cell] (raises the rate)
   rate = P_k_translation * mRNA_M_SoxC
   with P_k_translation = 2
631. mRNA_M_SuH_degradation: mRNA_M_SuH [cell] => none [Compartment.outside]
   modifier: none [Compartment.outside]
   rate = P_mRNA_deg * mRNA_M_SuH
   with P_mRNA_deg = 0.119
632. mRNA_M_SuH_translation: none [Compartment.outside] => PROTEIN_M_SuH [cell]
   modifier: mRNA_M_SuH [cell] (raises the rate)
   rate = P_k_translation * mRNA_M_SuH
   with P_k_translation = 2
633. mRNA_M_SuTx_degradation: mRNA_M_SuTx [cell] => none [Compartment.outside]
   modifier: none [Compartment.outside]
   rate = P_mRNA_deg * mRNA_M_SuTx
   with P_mRNA_deg = 0.119
634. mRNA_M_SuTx_translation: none [Compartment.outside] => PROTEIN_M_SuTx [cell]
   modifier: mRNA_M_SuTx [cell] (raises the rate)
   rate = P_k_translation * mRNA_M_SuTx
   with P_k_translation = 2
635. mRNA_M_TBr_degradation: mRNA_M_TBr [cell] => none [Compartment.outside]
   modifier: none [Compartment.outside]
   rate = P_mRNA_deg * mRNA_M_TBr
   with P_mRNA_deg = 0.119
636. mRNA_M_TBr_translation: none [Compartment.outside] => PROTEIN_M_TBr [cell]
   modifier: mRNA_M_TBr [cell] (raises the rate)
   rate = P_k_translation * mRNA_M_TBr
   with P_k_translation = 2
637. mRNA_M_Tel_degradation: mRNA_M_Tel [cell] => none [Compartment.outside]
   modifier: none [Compartment.outside]
   rate = P_mRNA_deg * mRNA_M_Tel
   with P_mRNA_deg = 0.119
638. mRNA_M_Tel_translation: none [Compartment.outside] => PROTEIN_M_Tel [cell]
   modifier: mRNA_M_Tel [cell] (raises the rate)
   rate = P_k_translation * mRNA_M_Tel
   with P_k_translation = 2
639. mRNA_M_Tgif_degradation: mRNA_M_Tgif [cell] => none [Compartment.outside]
   modifier: none [Compartment.outside]
   rate = P_mRNA_deg * mRNA_M_Tgif
   with P_mRNA_deg = 0.119
640. mRNA_M_Tgif_translation: none [Compartment.outside] => PROTEIN_M_Tgif [cell]
   modifier: mRNA_M_Tgif [cell] (raises the rate)
   rate = P_k_translation * mRNA_M_Tgif
   with P_k_translation = 2
641. mRNA_M_UMADelta_degradation: mRNA_M_UMADelta [cell] => none [Compartment.outside]
   modifier: none [Compartment.outside]
   rate = P_mRNA_deg * mRNA_M_UMADelta
   with P_mRNA_deg = 0.119
642. mRNA_M_UMADelta_translation: none [Compartment.outside] => PROTEIN_M_UMADelta [cell]
   modifier: mRNA_M_UMADelta [cell] (raises the rate)
   rate = P_k_translation * mRNA_M_UMADelta
   with P_k_translation = 2
643. mRNA_M_UMANrl_degradation: mRNA_M_UMANrl [cell] => none [Compartment.outside]
   modifier: none [Compartment.outside]
   rate = P_mRNA_deg * mRNA_M_UMANrl
   with P_mRNA_deg = 0.119
644. mRNA_M_UMANrl_translation: none [Compartment.outside] => PROTEIN_M_UMANrl [cell]
   modifier: mRNA_M_UMANrl [cell] (raises the rate)
   rate = P_k_translation * mRNA_M_UMANrl
   with P_k_translation = 2
645. mRNA_M_UMR_degradation: mRNA_M_UMR [cell] => none [Compartment.outside]
   modifier: none [Compartment.outside]
   rate = P_mRNA_deg * mRNA_M_UMR
   with P_mRNA_deg = 0.119
646. mRNA_M_UMR_translation: none [Compartment.outside] => PROTEIN_M_UMR [cell]
   modifier: mRNA_M_UMR [cell] (raises the rate)
   rate = P_k_translation * mRNA_M_UMR
   with P_k_translation = 2
647. mRNA_M_UbiqSoxB1_degradation: mRNA_M_UbiqSoxB1 [cell] => none [Compartment.outside]
   modifier: none [Compartment.outside]
   rate = P_mRNA_deg * mRNA_M_UbiqSoxB1
   with P_mRNA_deg = 0.119
648. mRNA_M_UbiqSoxB1_translation: none [Compartment.outside] => PROTEIN_M_UbiqSoxB1 [cell]
   modifier: mRNA_M_UbiqSoxB1 [cell] (raises the rate)
   rate = P_k_translation * mRNA_M_UbiqSoxB1
   with P_k_translation = 2
649. mRNA_M_VEGFR_degradation: mRNA_M_VEGFR [cell] => none [Compartment.outside]
   modifier: none [Compartment.outside]
   rate = P_mRNA_deg * mRNA_M_VEGFR
   with P_mRNA_deg = 0.119
650. mRNA_M_VEGFR_translation: none [Compartment.outside] => PROTEIN_M_VEGFR [cell]
   modifier: mRNA_M_VEGFR [cell] (raises the rate)
   rate = P_k_translation * mRNA_M_VEGFR
   with P_k_translation = 2
651. mRNA_M_Wnt8_degradation: mRNA_M_Wnt8 [cell] => none [Compartment.outside]
   modifier: none [Compartment.outside]
   rate = P_mRNA_deg * mRNA_M_Wnt8
   with P_mRNA_deg = 0.119
652. mRNA_M_Wnt8_translation: none [Compartment.outside] => PROTEIN_M_Wnt8 [cell]
   modifier: mRNA_M_Wnt8 [cell] (raises the rate)
   rate = P_k_translation * mRNA_M_Wnt8
   with P_k_translation = 2
653. mRNA_M_cB_degradation: mRNA_M_cB [cell] => none [Compartment.outside]
   modifier: none [Compartment.outside]
   rate = P_mRNA_deg * mRNA_M_cB
   with P_mRNA_deg = 0.119
654. mRNA_M_cB_translation: none [Compartment.outside] => PROTEIN_M_cB [cell]
   modifier: mRNA_M_cB [cell] (raises the rate)
   rate = P_k_translation * mRNA_M_cB
   with P_k_translation = 2
655. mRNA_M_z13_degradation: mRNA_M_z13 [cell] => none [Compartment.outside]
   modifier: none [Compartment.outside]
   rate = P_mRNA_deg * mRNA_M_z13
   with P_mRNA_deg = 0.119
656. mRNA_M_z13_translation: none [Compartment.outside] => PROTEIN_M_z13 [cell]
   modifier: mRNA_M_z13 [cell] (raises the rate)
   rate = P_k_translation * mRNA_M_z13
   with P_k_translation = 2
657. mRNA_P_Alx1_degradation: mRNA_P_Alx1 [cell] => none [Compartment.outside]
   modifier: none [Compartment.outside]
   rate = P_mRNA_deg * mRNA_P_Alx1
   with P_mRNA_deg = 0.119
658. mRNA_P_Alx1_translation: none [Compartment.outside] => PROTEIN_P_Alx1 [cell]
   modifier: mRNA_P_Alx1 [cell] (raises the rate)
   rate = P_k_translation * mRNA_P_Alx1
   with P_k_translation = 2
659. mRNA_P_Apobec_degradation: mRNA_P_Apobec [cell] => none [Compartment.outside]
   modifier: none [Compartment.outside]
   rate = P_mRNA_deg * mRNA_P_Apobec
   with P_mRNA_deg = 0.119
660. mRNA_P_Apobec_translation: none [Compartment.outside] => PROTEIN_P_Apobec [cell]
   modifier: mRNA_P_Apobec [cell] (raises the rate)
   rate = P_k_translation * mRNA_P_Apobec
   with P_k_translation = 2
661. mRNA_P_Blimp1_degradation: mRNA_P_Blimp1 [cell] => none [Compartment.outside]
   modifier: none [Compartment.outside]
   rate = P_mRNA_deg * mRNA_P_Blimp1
   with P_mRNA_deg = 0.119
662. mRNA_P_Blimp1_translation: none [Compartment.outside] => PROTEIN_P_Blimp1 [cell]
   modifier: mRNA_P_Blimp1 [cell] (raises the rate)
   rate = P_k_translation * mRNA_P_Blimp1
   with P_k_translation = 2
663. mRNA_P_Bra_degradation: mRNA_P_Bra [cell] => none [Compartment.outside]
   modifier: none [Compartment.outside]
   rate = P_mRNA_deg * mRNA_P_Bra
   with P_mRNA_deg = 0.119
664. mRNA_P_Bra_translation: none [Compartment.outside] => PROTEIN_P_Bra [cell]
   modifier: mRNA_P_Bra [cell] (raises the rate)
   rate = P_k_translation * mRNA_P_Bra
   with P_k_translation = 2
665. mRNA_P_Brn_degradation: mRNA_P_Brn [cell] => none [Compartment.outside]
   modifier: none [Compartment.outside]
   rate = P_mRNA_deg * mRNA_P_Brn
   with P_mRNA_deg = 0.119
666. mRNA_P_Brn_translation: none [Compartment.outside] => PROTEIN_P_Brn [cell]
   modifier: mRNA_P_Brn [cell] (raises the rate)
   rate = P_k_translation * mRNA_P_Brn
   with P_k_translation = 2
667. mRNA_P_CAPK_degradation: mRNA_P_CAPK [cell] => none [Compartment.outside]
   modifier: none [Compartment.outside]
   rate = P_mRNA_deg * mRNA_P_CAPK
   with P_mRNA_deg = 0.119
668. mRNA_P_CAPK_translation: none [Compartment.outside] => PROTEIN_P_CAPK [cell]
   modifier: mRNA_P_CAPK [cell] (raises the rate)
   rate = P_k_translation * mRNA_P_CAPK
   with P_k_translation = 2
669. mRNA_P_CyP_degradation: mRNA_P_CyP [cell] => none [Compartment.outside]
   modifier: none [Compartment.outside]
   rate = P_mRNA_deg * mRNA_P_CyP
   with P_mRNA_deg = 0.119
670. mRNA_P_CyP_translation: none [Compartment.outside] => PROTEIN_P_CyP [cell]
   modifier: mRNA_P_CyP [cell] (raises the rate)
   rate = P_k_translation * mRNA_P_CyP
   with P_k_translation = 2
671. mRNA_P_Delta_degradation: mRNA_P_Delta [cell] => none [Compartment.outside]
   modifier: none [Compartment.outside]
   rate = P_mRNA_deg * mRNA_P_Delta
   with P_mRNA_deg = 0.119
672. mRNA_P_Delta_translation: none [Compartment.outside] => PROTEIN_P_Delta [cell]
   modifier: mRNA_P_Delta [cell] (raises the rate)
   rate = P_k_translation * mRNA_P_Delta
   with P_k_translation = 2

This is Kuhn2009_EndoMesodermNetwork (BioModels BIOMD0000000235).

Organism: Strongylocentrotus purpuratus
Publication: PMID 19698179
Annotated as: KEGG spu04310, KEGG spu04330, GO:0042663, GO:0060070, GO:0007219

This a model from the article:
Monte Carlo analysis of an ODE Model of the Sea Urchin Endomesoderm Network.
Kühn C, Wierling C, Kühn A, Klipp E, Panopoulou G, Lehrach H, Poustka AJ. BMC Syst Biol.2009 Aug 23;3:83. 19698179,
Abstract:
BACKGROUND: Gene Regulatory Networks (GRNs) control the differentiation, specification and function of cells at the genomic level. The levels of interactions within large GRNs are of enormous depth and complexity. Details about many GRNs are emerging, but in most cases it is unknown to what extent they control a given process, i.e. the grade of completeness is uncertain. This uncertainty stems from limited experimental data, which is the main bottleneck for creating detailed dynamical models of cellular processes. Parameter estimation for each node is often infeasible for very large GRNs. We propose a method, based on random parameter estimations through Monte-Carlo simulations to measure completeness grades of GRNs. RESULTS: We developed a heuristic to assess the completeness of large GRNs, using ODE simulations under different conditions and randomly sampled parameter sets to detect parameter-invariant effects of perturbations. To test this heuristic, we constructed the first ODE model of the whole sea urchin endomesoderm GRN, one of the best studied large GRNs. We find that nearly 48% of the parameter-invariant effects correspond with experimental data, which is 65% of the expected optimal agreement obtained from a submodel for which kinetic parameters were estimated and used for simulations. Randomized versions of the model reproduce only 23.5% of the experimental data. CONCLUSION: The method described in this paper enables an evaluation of network topologies of GRNs without requiring any parameter values. The benefit of this method is exemplified in the first mathematical analysis of the complete Endomesoderm Network Model. The predictions we provide deliver candidate nodes in the network that are likely to be erroneous or miss unknown connections, which may need additional experiments to improve the network topology. This mathematical model can serve as a scaffold for detailed and more realistic models. We propose that our method can be used to assess a completeness grade of any GRN. This could be especially useful for GRNs involved in human diseases, where often the amount of connectivity is unknown and/or many genes/interactions are missing.
The paper describes several models, Mi, i=1...n, where M0 correspond to the unperturbed model and all the others correspond to the perturbed model. This model is the unperturbed model. The model reproduces figure 5 of the reference publication. The figures were generated by running 1 simulation, whereas in the paper the plotted values are the means of 800 simulations using randomly samples parameter sets. Additional information from the Author: The parameter that were randomly samples are the transcription parameters c_Proteins... and k_Proteins. The parameter were sampled from a lognormal distribution with sigma = 1.5 and mu = 0.5 (part 9 of 10)